MNXR194240: reaction in the MetaNetX namespace

Reaction: chrysophanol + H2O = O2 + chrysophanol-9-anthrone
Mass and charge balanced.
Compounds:
- chrysophanol (MNXM16699; chebi:3687), C15H10O4, charge 0, SMILES CC1=CC2=C(C(=O)C3=C(C=CC=C3O)C2=O)C(O)=C1
- H2O (WATER; mnx:WATER), H2O, charge 0, SMILES [H]O[H]
- O2 (MNXM735438; chebi:15379), O2, charge 0, SMILES O=O
- chrysophanol-9-anthrone (MNXM8421; chebi:3686), C15H12O3, charge 0, SMILES CC1=CC2=C(C(=O)C3=C(C=CC=C3O)C2)C(O)=C1

The same reaction in each source database:
- Rhea 64276: chrysophanol-9-anthrone + O2 = chrysophanol + H2O
